Organism: Alkalilimnicola ehrlichii (strain ATCC BAA-1101 / DSM 17681 / MLHE-1)

Member: 8-amino-7-oxononanoate synthase, gene bioF (Mlg_2435), UniProt Q0A5W2, EC 2.3.1.47
  6-carboxyhexanoyl-[ACP] + L-alanine + H(+) = (8S)-8-amino-7-oxononanoate + holo-[ACP] + CO2 [RHEA:42288]
  Cofactors: pyridoxal 5'-phosphate
  Evidence for the pathway: by sequence model

Sub-pathway: biotin from 7,8-diaminononanoate
Step 2 of 2: Biotin synthase, gene bioB (Mlg_2436), UniProt Q0A5W1, EC 2.8.1.6
  (4R,5S)-dethiobiotin + (sulfur carrier)-SH + 2 reduced [2Fe-2S]-[ferredoxin] + 2 S-adenosyl-L-methionine = (sulfur carrier)-H + biotin + 2 5'-deoxyadenosine + 2 L-methionine + 2 oxidized [2Fe-2S]-[ferredoxin] [RHEA:22060]
  Cofactors: [4Fe-4S] cluster, [2Fe-2S] cluster
  Function: Catalyzes the conversion of dethiobiotin (DTB) to biotin by the insertion of a sulfur atom into dethiobiotin via a radical-based mechanism.
  Evidence for the pathway: by sequence model

Pathway: biotin biosynthesis (cofactor biosynthesis) in Alkalilimnicola ehrlichii (strain ATCC BAA-1101 / DSM 17681 / MLHE-1).
